GMP biosynthesis in Corynebacterium ammoniagenes (Brevibacterium ammoniagenes)

Class: Purine metabolism

Sub-pathway: GMP from XMP (L-Gln route)
Step 1 of 1: GMP synthase [glutamine-hydrolyzing], gene guaA, UniProt O52831, EC 6.3.5.2
  XMP + L-glutamine + ATP + H2O = GMP + L-glutamate + AMP + diphosphate + 2 H(+) [RHEA:11680]
  Function: Catalyzes the synthesis of GMP from XMP.
